Organism: Shewanella frigidimarina (strain NCIMB 400)

Sub-pathway: D-glyceraldehyde 3-phosphate and glycerone phosphate from D-glucose
Step 2 of 4: Glucose-6-phosphate isomerase, gene pgi (Sfri_2901), UniProt Q07Z24, EC 5.3.1.9
  alpha-D-glucose 6-phosphate = beta-D-fructose 6-phosphate [RHEA:11816]
  Location: Cytoplasm
  Evidence for the pathway: by sequence model

Sub-pathway: D-glyceraldehyde 3-phosphate from glycerone phosphate
Step 1 of 1: Triosephosphate isomerase, gene tpiA (Sfri_0986), UniProt Q086H6, EC 5.3.1.1
  D-glyceraldehyde 3-phosphate = dihydroxyacetone phosphate [RHEA:18585]
  Location: Cytoplasm
  Function: Involved in the gluconeogenesis. Catalyzes stereospecifically the conversion of dihydroxyacetone phosphate (DHAP) to D-glyceraldehyde-3-phosphate (G3P).
  Evidence for the pathway: by sequence model

Sub-pathway: pyruvate from D-glyceraldehyde 3-phosphate
Step 2 of 5: Phosphoglycerate kinase, gene pgk (Sfri_0649), UniProt Q087Q6, EC 2.7.2.3
  (2R)-3-phosphoglycerate + ATP = (2R)-3-phospho-glyceroyl phosphate + ADP [RHEA:14801]
  Location: Cytoplasm
  Evidence for the pathway: by sequence model
Step 3 of 5: 2,3-bisphosphoglycerate-independent phosphoglycerate mutase, gene gpmI (Sfri_4021), UniProt Q07VW8, EC 5.4.2.12
  (2R)-2-phosphoglycerate = (2R)-3-phosphoglycerate [RHEA:15901]
  Cofactors: Mn(2+)
  Function: Catalyzes the interconversion of 2-phosphoglycerate and 3-phosphoglycerate.
  Evidence for the pathway: by sequence model
Step 4 of 5: Enolase, gene eno (Sfri_1052), UniProt Q086B0, EC 4.2.1.11
  (2R)-2-phosphoglycerate = phosphoenolpyruvate + H2O [RHEA:10164]
  Cofactors: Mg(2+)
  Location: Cytoplasm. Secreted. Cell surface
  Function: Catalyzes the reversible conversion of 2-phosphoglycerate (2-PG) into phosphoenolpyruvate (PEP). It is essential for the degradation of carbohydrates via glycolysis.
  Evidence for the pathway: by sequence model

Pathway: glycolysis (carbohydrate degradation) in Shewanella frigidimarina (strain NCIMB 400).
